Reaction: 1-20:5(5Z,8Z,11Z,14Z,17Z)-2-lysophosphatidylethanolamine + Triacylglycerol (16:0/16:0/18:2(9Z,12Z)) = Phosphatidylethanolamine(20:5(5Z,8Z,11Z,14Z,17Z)/18:2(9Z,12Z)) + 1,2-dihexadecanoyl-sn-glycerol
Not balanced or not checked.

The same reaction in each source database:
- BiGG: 1-20:5(5Z,8Z,11Z,14Z,17Z)-2-lysophosphatidylethanolamine + Triacylglycerol (16:0/16:0/18:2(9Z,12Z)) = 1,2-Diacyl-sn-glycerol (dihexadecanoyl, n-C16:0) + Phosphatidylethanolamine(20:5(5Z,8Z,11Z,14Z,17Z)/18:2(9Z,12Z))

Names: Phospholipid: diacylglycerol acyltransferase (16:0/16:0/18:2(9Z,12Z))

Source identifiers: BiGG PLDAGAT_PALM_PALM_LNA_PE_15_c
MetaNetX MNXR162073
